Triiodothyronine
Chrysemys picta, Comparative Toxicogenomics Database, MeSH D014284

Interactions in context:
- Triiodothyronine inhibits the reaction [[6-fluorotestosterone co-treated with Norgestrel] binds to and results in increased activity of AR protein] (PMID 33049310)
- Triiodothyronine binds to and results in increased activity of ESR1 protein (PMID 33049310)
- Triiodothyronine binds to and results in increased activity of THRA protein (PMID 33049310)
